Organism: Homo sapiens
Source: CORUM
Cell line: reticulocyte lysate
Purification: coimmunoprecipitation; electrophoretic mobility shift assay
Reference: PMID 11522780

Subunits (2):
- ESR1 (estrogen receptor 1): Estrogen receptor
- TCF4 (transcription factor 4): Transcription factor 4

Complex: ESR1-TCF4 complex
By using transient transfections of reporter constructs for the osteopontin and thymidine kinase promoters in rat mammary cells, it was shown that TCF4 antagonizes the effects of activated estrogen receptor/estradiol (E2).
Functions: nucleus; regulation of DNA-templated transcription; cellular response to hormone stimulus; response to estrogen
Drugs: Using luciferase reporter gene experiments in Rama 37 cells, it was shown that estradiol (E2) increases formation and activity of the ESR1-TCF4 complex (PMID: 11522780). However, TCF4 inhibits complex activity.
